Category: Chromogranin/secretogranin protein
Organism: Homo sapiens
Source: UniProt family, family

Members (3):
- CHGA, CHGB, SCG2